Post-chaperonin tubulin folding pathway (SBML model, repository LucaSforza/sbml2sim)

Organism: Homo sapiens
Publication: PMID 17709011
Annotated as: Reactome R-HSA-389977, GO:0007023

Alpha and beta tubulin folding intermediates are formed through ATP-dependent interaction with TriC/CCT. In order to form a functional heterodimer, these folding intermediates undergo a series of interactions with five proteins: (cofactors A-E) following release from TriC/CCT (reviewed in Cowan and Lewis et al., 2001). These interactions are described in the reactions below. Ultimately, alpha tubulin, when associated with cofactor E, interacts with cofactor D-bound beta-tubulin. The entry of cofactor C into this complex results in the discharge of native heterodimer triggered by GTP hydrolysis in beta tubulin (Tian et al., 1997).

Compartments: cytosol GO:0005829

Species
- beta tubulin:GTP: Cofactor D:alpha tubulin:GTP:Cofactor E [cytosol]: symbol species_391236; Reactome R-HSA-391236; UniProt P68363 TUBA1B; UniProt Q9BVA1 TUBB2B; UniProt Q13885 TUBB2A; UniProt Q9H4B7 TUBB1; UniProt Q9BTW9 TBCD; UniProt Q9BUF5 TUBB6; UniProt P0DPH8 TUBA3D. Derived from a Reactome Complex. Here is Reactomes nested structure for this complex: (P68363, Q9BVA1, Q13885, Q9H4B7, Q9BTW9, Q9BUF5, P0DPH8, Q9H853, Q13509, 2x37565, Q9BQE3, Q15813, P0DPH7, P68371, P68366, Q9NY65, Q71U36, P04350, Q6PEY2, A6NHL2). Reactome uses a nested structure for complexes, which cannot be fully represented in SBML Level 3 Version 1 core
- TBCD [cytosol]: symbol species_379540; UniProt Q9BTW9 TBCD; Reactome R-HSA-379540. Derived from a Reactome EntityWithAccessionedSequence. This is a protein
- TBCB [cytosol]: symbol species_379546; UniProt Q99426 TBCB; Reactome R-HSA-379546. Derived from a Reactome EntityWithAccessionedSequence. This is a protein
- beta-tubulin:GTP:Cofactor D:alpha-tubulin:GTP:Cofactor E : Cofactor C [cytosol]: symbol species_391240; Reactome R-HSA-391240; UniProt P68363 TUBA1B; UniProt Q9BVA1 TUBB2B; UniProt Q13885 TUBB2A; UniProt Q9H4B7 TUBB1; UniProt Q15814 TBCC; UniProt Q9BTW9 TBCD; UniProt Q9BUF5 TUBB6. Derived from a Reactome Complex. Here is Reactomes nested structure for this complex: (P68363, Q9BVA1, Q13885, Q9H4B7, Q15814, Q9BTW9, Q9BUF5, P0DPH8, Q9H853, Q13509, 2x37565, Q9BQE3, Q15813, P0DPH7, P68371, P68366, Q9NY65, Q71U36, P04350, Q6PEY2, A6NHL2). Reactome uses a nested structure for complexes, which cannot be fully represented in SBML Level 3 Version 1 core
- cofactor A:GTP:beta-tubulin folding intermediate [cytosol]: symbol species_391239; Reactome R-HSA-391239; UniProt Q13509 TUBB3; CHEBI:37565; UniProt Q9BVA1 TUBB2B; UniProt Q13885 TUBB2A; UniProt Q9H4B7 TUBB1; UniProt O75347 TBCA; UniProt P68371 TUBB4B. Derived from a Reactome Complex. Here is Reactomes nested structure for this complex: (Q13509, 37565, Q9BVA1, Q13885, Q9H4B7, O75347, P68371, P04350, Q9BUF5). Reactome uses a nested structure for complexes, which cannot be fully represented in SBML Level 3 Version 1 core
- GTP:beta-tubulin folding intermediate [cytosol]: symbol species_391246; Reactome R-HSA-391246; UniProt Q13509 TUBB3; CHEBI:37565; UniProt Q9BVA1 TUBB2B; UniProt Q13885 TUBB2A; UniProt Q9H4B7 TUBB1; UniProt P68371 TUBB4B; UniProt P04350 TUBB4A. Derived from a Reactome Complex. Here is Reactomes nested structure for this complex: (Q13509, 37565, Q9BVA1, Q13885, Q9H4B7, P68371, P04350, Q9BUF5). Reactome uses a nested structure for complexes, which cannot be fully represented in SBML Level 3 Version 1 core
- alpha-beta heterodimer [cytosol]: symbol species_391248; Reactome R-HSA-391248; UniProt P68363 TUBA1B; UniProt Q9BVA1 TUBB2B; UniProt Q13885 TUBB2A; UniProt Q9H4B7 TUBB1; UniProt Q9BUF5 TUBB6; UniProt P0DPH8 TUBA3D; UniProt Q13509 TUBB3. Derived from a Reactome Complex. Here is Reactomes nested structure for this complex: (P68363, Q9BVA1, Q13885, Q9H4B7, Q9BUF5, P0DPH8, Q13509, Q9H853, 2x37565, Q9BQE3, P0DPH7, P68371, P68366, Q9NY65, P04350, Q71U36, Q6PEY2, A6NHL2). Reactome uses a nested structure for complexes, which cannot be fully represented in SBML Level 3 Version 1 core
- Cofactor E:GTP-alpha tubulin folding [cytosol]: symbol species_391242; Reactome R-HSA-391242; UniProt Q9H853 TUBA4B; CHEBI:37565; UniProt Q9BQE3 TUBA1C; UniProt Q15813 TBCE; UniProt P0DPH7 TUBA3C; UniProt P68363 TUBA1B; UniProt P68366 TUBA4A. Derived from a Reactome Complex. Here is Reactomes nested structure for this complex: (Q9H853, 37565, Q9BQE3, Q15813, P0DPH7, P68363, P68366, Q9NY65, Q71U36, Q6PEY2, P0DPH8, A6NHL2). Reactome uses a nested structure for complexes, which cannot be fully represented in SBML Level 3 Version 1 core
- Pi [cytosol]: symbol species_29372; CHEBI:43474; Reactome R-ALL-29372. Derived from a Reactome SimpleEntity. This is a small compound
- Cofactor B:GTP-alpha tubulin [cytosol]: symbol species_391241; Reactome R-HSA-391241; UniProt Q9H853 TUBA4B; CHEBI:37565; UniProt Q9BQE3 TUBA1C; UniProt P0DPH7 TUBA3C; UniProt P68363 TUBA1B; UniProt Q99426 TBCB; UniProt P68366 TUBA4A. Derived from a Reactome Complex. Here is Reactomes nested structure for this complex: (Q9H853, 37565, Q9BQE3, P0DPH7, P68363, Q99426, P68366, Q9NY65, Q71U36, Q6PEY2, P0DPH8, A6NHL2). Reactome uses a nested structure for complexes, which cannot be fully represented in SBML Level 3 Version 1 core
- GTP-alpha-tubulin folding intermediate [cytosol]: symbol species_391235; Reactome R-HSA-391235; UniProt Q9H853 TUBA4B; CHEBI:37565; UniProt Q9BQE3 TUBA1C; UniProt P0DPH7 TUBA3C; UniProt P68363 TUBA1B; UniProt P68366 TUBA4A; UniProt Q9NY65 TUBA8. Derived from a Reactome Complex. Here is Reactomes nested structure for this complex: (Q9H853, 37565, Q9BQE3, P0DPH7, P68363, P68366, Q9NY65, Q71U36, Q6PEY2, P0DPH8, A6NHL2). Reactome uses a nested structure for complexes, which cannot be fully represented in SBML Level 3 Version 1 core
- TBCA [cytosol]: symbol species_379538; UniProt O75347 TBCA; Reactome R-HSA-379538. Derived from a Reactome EntityWithAccessionedSequence. This is a protein
- TBCC [cytosol]: symbol species_379537; UniProt Q15814 TBCC; Reactome R-HSA-379537. Derived from a Reactome EntityWithAccessionedSequence. This is a protein
- Cofactor D:GTP:beta tubulin [cytosol]: symbol species_391245; Reactome R-HSA-391245; UniProt Q13509 TUBB3; CHEBI:37565; UniProt Q9BVA1 TUBB2B; UniProt Q13885 TUBB2A; UniProt Q9H4B7 TUBB1; UniProt P68371 TUBB4B; UniProt Q9BTW9 TBCD. Derived from a Reactome Complex. Here is Reactomes nested structure for this complex: (Q13509, 37565, Q9BVA1, Q13885, Q9H4B7, P68371, Q9BTW9, P04350, Q9BUF5). Reactome uses a nested structure for complexes, which cannot be fully represented in SBML Level 3 Version 1 core
- TBCE [cytosol]: symbol species_379539; UniProt Q15813 TBCE; Reactome R-HSA-379539. Derived from a Reactome EntityWithAccessionedSequence. This is a protein
- ARL2 [cytosol]: symbol species_5216230; UniProt P36404 ARL2; Reactome R-HSA-5216230; Reactome R-MMU-5216230; Reactome R-RNO-5216230; Reactome R-CFA-5216230; Reactome R-BTA-5216230; Reactome R-SSC-5216230; Reactome R-DRE-5216230. Derived from a Reactome EntityWithAccessionedSequence. This is a protein

Reactions
1. Beta-tubulin:GTP + Cofactor A ->  Beta-tubulin:GTP: Cofactor A: TBCA [cytosol] + GTP:beta-tubulin folding intermediate [cytosol] => cofactor A:GTP:beta-tubulin folding intermediate [cytosol]
   Reactome R-HSA-389956, PMID 9265649, PMID 8706133
   Beta-tubulin folding intermediates generated via ATP-dependent interaction with TriC/CCT are captured by tubulin-specific chaperones A and D (TBCA and TBCD) (Tian et al. 1996, Tian et al. 1997) in a reversible reaction forming tubulin intermediate/cofactor complexes Factor A:beta tubulin or Factor D:beta tubulin. TBCD is involved in the tubulin-folding pathway, acting as a GTPase activating protein (GAP) for beta-tubulin. The ADP-ribosylation factor-like protein 2 (ARL2) is able to down-regulate TBCD specifically, thus preventing microtuble disruption (Bhamidipati et al. 2000, Tian et al. 2010).
2. Beta-tubulin:GTP:Cofactor D+alpha-tubulin:GTP:Cofactor E-> Beta-tubulin:GTP:Cofactor D:alpha-tubulin:GTP:Cofactor E: Cofactor D:GTP:beta tubulin [cytosol] + Cofactor E:GTP-alpha tubulin folding [cytosol] => beta tubulin:GTP: Cofactor D:alpha tubulin:GTP:Cofactor E [cytosol]
   Reactome R-HSA-389976, PMID 9265649
   Factor E:alpha tubulin and Factor D:beta tubulin interact with each other in a reversible reaction to form the complex (Factor E alpha tubulin:Factor D:beta tubulin) (Tian et al., 1997).
3. Beta-tubulin:GTP:Cofactor D:alpha-tubulin:GTP:Cofactor E:Cofactor C-> Beta-tubulin:GDP :alpha-tubulin:GTP heterodimer +Cofactor E+ Cofactor D+ Cofactor C+ Pi: beta-tubulin:GTP:Cofactor D:alpha-tubulin:GTP:Cofactor E : Cofactor C [cytosol] => TBCD [cytosol] + TBCC [cytosol] + alpha-beta heterodimer [cytosol] + TBCE [cytosol] + Pi [cytosol]
   Reactome R-HSA-389974, PMID 9265649
   Beta tubulin within the active (Factor E:alpha tubulin: Factor D:beta tubulin:Factor C )-supercomplex hydrolyzes GTP. This results in the dissociation of the complex and the release of the native tubulin heterodimer (Tian et al., 1997).
4. alpha-tubulin:GTP:Cofactor B  +Cofactor E ->  alpha-tubulin:GTP: Cofactor E +Cofactor B: Cofactor B:GTP-alpha tubulin [cytosol] + TBCE [cytosol] => TBCB [cytosol] + Cofactor E:GTP-alpha tubulin folding [cytosol]
   Reactome R-HSA-389963, PMID 9265649
   The factor B:alpha tubulin complex act as a reservoir capable of accepting or delivering alpha tubulin to cofactor E (Tian et al., 1997). In the reverse reaction, cofactor B may displace cofactor E in the cofactor E:alpha tubulin complex.
5. alpha-tubulin:GTP + Cofactor B -> alpha-tubulin:GTP: Cofactor B: GTP-alpha-tubulin folding intermediate [cytosol] + TBCB [cytosol] => Cofactor B:GTP-alpha tubulin [cytosol]
   Reactome R-HSA-389972, PMID 9265649, PMID 7592580
   Quasi-native alpha-tubulin folding intermediates generated via ATP-dependent interaction with CCT (Tian et al., 1995) are captured in a reversible reaction by cofactors B and/or E (Tian et al., 1997), forming the tubulin intermediate/cofactor complexes Factor B:alpha tubulin or Factor E:alpha tubulin.
6. Beta-tubulin:GTP:Cofactor D:alpha-tubulin:GTP:Cofactor E+ Cofactor C-> Beta-tubulin:GTP:Cofactor D:alpha-tubulin:GTP:Cofactor E:Cofactor C: beta tubulin:GTP: Cofactor D:alpha tubulin:GTP:Cofactor E [cytosol] + TBCC [cytosol] => beta-tubulin:GTP:Cofactor D:alpha-tubulin:GTP:Cofactor E : Cofactor C [cytosol]
   Reactome R-HSA-389964, PMID 9265649
   Entry of cofactor C to the factor E:alpha tubulin: factor D:beta tubulin complex generates the active alpha:beta-supercomplex (Tian et al., 1997).
7. alpha-tubulin:GTP + Cofactor E ->  alpha-tubulin:GTP:Cofactor E: GTP-alpha-tubulin folding intermediate [cytosol] + TBCE [cytosol] => Cofactor E:GTP-alpha tubulin folding [cytosol]
   Reactome R-HSA-389978, PMID 9265649, PMID 7592580
   Quasi-native alpha-tubulin folding intermediates generated via ATP-dependent interaction with CCT (Tian et al., 1995) are captured in a reversible reaction by cofactors B and/or E (Tian et al., 1997), forming the tubulin intermediate/cofactor complexes Factor B:alpha tubulin or Factor E:alpha tubulin.
8. Beta-tubulin:GTP + Cofactor D ->  Beta-tubulin:GTP: Cofactor D: TBCD [cytosol] + GTP:beta-tubulin folding intermediate [cytosol] => Cofactor D:GTP:beta tubulin [cytosol]
   inhibitor: ARL2 [cytosol]
   Reactome R-HSA-389969, PMID 20740604, PMID 10831612, PMID 9265649, PMID 8706133
   Beta-tubulin folding intermediates generated via ATP-dependent interaction with TriC/CCT are captured by tubulin-specific chaperones A and D (TBCA and TBCD) (Tian et al. 1996, Tian et al. 1997) in a reversible reaction forming tubulin intermediate/cofactor complexes Factor A:beta tubulin or Factor D:beta tubulin. TBCD is involved in the tubulin-folding pathway, acting as a GTPase activating protein (GAP) for beta-tubulin. The ADP-ribosylation factor-like protein 2 (ARL2) is able to down-regulate TBCD specifically, thus preventing microtuble disruption (Bhamidipati et al. 2000, Tian et al. 2010).
9. Beta-tubulin:GTP: Cofactor A+ Cofactor D ->  Beta-tubulin:GTP:Cofactor D + Cofactor A: TBCD [cytosol] + cofactor A:GTP:beta-tubulin folding intermediate [cytosol] => TBCA [cytosol] + Cofactor D:GTP:beta tubulin [cytosol]
   Reactome R-HSA-389955, PMID 9265649
   Factor A:beta tubulin complex act as a reservoir capable of accepting or delivering its target tubulin protein to cofactor D (Tian et al., 1997). In the reverse reaction, Cofactor A may displace cofactor D in a cofactor D:beta tubulin complex.